PCI8 (SGD:S000001333)
GO-CAM causal activity model. Organism: Saccharomyces cerevisiae S288C.

Annotated activities:
- PCI8 has no recorded molecular function [no data found: GO_REF:0000015]
- PCI8 acts in protein deneddylation (input CDC53) [mutant phenotype: PMID 12186635]
Other statements:
- PCI8 (part of COP9 signalosome) [direct assay: PMID 12446563]